# PIGQ deficiency
KEGG variant 9091v1, Homo sapiens
Type: Loss of function
Gene: PIGQ  phosphatidylinositol N-acetylglucosaminyltransferase subunit Q isoform 1

[Variations]
  mutations; OmimVar: 605754

[Networks]
  GPI-anchor biosynthesis (nt06018)

[Diseases]
  Multiple congenital anomalies-hypotonia-seizures syndrome (H01486)

[References]
  Johnstone DL et al. Early infantile epileptic encephalopathy due to biallelic pathogenic variants in PIGQ: Report of seven new subjects and review of the literature. J Inherit Metab Dis 43:1321-1332 (2020) doi:10.1002/jimd.12278
